Curated chemical-gene interactions, Comparative Toxicogenomics Database
Organism: Homo sapiens

Interactions in context:
- AKR1B10 protein results in increased oxidation of the compound (PMID 19013440)
- AKR1C4 protein results in increased oxidation of the compound (PMID 8543560)

Compound: 1-indanol (MeSH C016515)
